Curated chemical-gene interactions, Comparative Toxicogenomics Database
Organism: Apis mellifera

Effects on cell and tissue processes:
- the compound results in decreased acetylcholine catabolic process, in Head (PMID 23386834)
- the compound results in decreased acetylcholine catabolic process, in Intestines (PMID 23386834)

Compound: O,O-diethyl O-3,5,6-trichloro-2-pyridyl phosphate (MeSH C009618)
